# Module M56.6: carbohydrate metabolic process

Organism: Escherichia coli str. K-12 substr. MG1655
Source: Abasy Atlas
Method: natural decomposition of the regulatory network into locally independent modules

Genes:
- chbA: chitobiose PTS permease - ChbA subunit
- chbB: chitobiose PTS permease - ChbB subunit
- chbC: chitobiose PTS permease - ChbC subunit
- chbF: monoacetylchitobiose-6-phosphate hydrolase
- chbG: chito-oligosaccharide mono-deacetylase
- chbR: ChbR DNA-binding transcriptional dual regulator
- chiP: chitobiose outer membrane porin
- chiZ
- creA: conserved protein
- creB: CreB transcriptional regulator
- creC: CreC
- creD: predicted inner membrane protein
- dinI: DNA damage-inducible protein I
- glmS: GlmS
- glmU: GlmU
- nagB: glucosamine-6-phosphate deaminase
- nagC: NagC DNA-binding transcriptional dual regulator
- nagE: NagE
- talA: transaldolase A
- umpH: UMP phosphatase
- ybfN: predicted lipoprotein

Enriched processes: carbohydrate metabolic process (GO:0005975, q = 1.3e-04); UDP-N-acetylglucosamine biosynthetic process (GO:0006048, q = 1.4e-05); phosphoenolpyruvate-dependent sugar phosphotransferase system (GO:0009401, q = 3.3e-03); carbohydrate transmembrane transport (GO:0034219, q = 2.5e-02); diacetylchitobiose catabolic process (GO:0052777, q = 9.3e-04); N,N'-diacetylchitobiose import (GO:1902815, q = 1.4e-05)
